junba (ZFIN:ZDB-GENE-040426-2172)
Organism: Danio rerio
Type: Gene Ontology causal activity model

Annotated activities:
- junba acts causally upstream of or within lymph vessel development [mutant phenotype: PMID 26458334]
- junba acts causally upstream of or within heart contraction [mutant phenotype: PMID 20605922]